AR mediated gene transcription in different subtypes of breast cancer
Androgen Receptor in Breast Cancer—Clinical and Preclinical Research Insights. Aristomenis Anestis, et al. Molecules. 2020 Jan;25(2):358. PMC7024330, F1

Mechanisms of AR mediated gene transcription in different subtypes of breast cancer. In ER-α-negative/HER 2-positive breast cancer, the Wnt/β-catenin pathway is implicated and facilitates the transcriptional activity of AR promoting tumor growth. In TNBC, androgens seem to initiate second-messenger signaling cascades, which often results in a feedback loop, leading to the progression of the tumor. In the ER-positive, BC subtype, there is a dynamic relationship between ER and AR, where the two receptors can transcriptionally regulate each other through heterodimerization and binding to the same DNA sequence. Abbreviations: AR—androgen receptor; ARE—androgen receptor element; DHT—dihydrotestosterone; TF—transcription factor.

Text mining of the figure suggests these Homo sapiens genes: AR, CTNNB1, TF, FOXA1
